A biochemical reaction

## Equation
Testosterone + NADP+ <=> Androstenedione + NADPH + H+

## Compounds
- NADPH (C00005, C21H30N7O17P3)
- NADP+ (C00006, C21H29N7O17P3)
- H+ (C00080, H)
- Androstenedione (C00280, C19H26O2)
- Testosterone (C00535, C19H28O2)

## Substrate-product pairs
- NADPH / NADP+ (RC00001)
- Androstenedione / Testosterone (RC00127)

## Pathways
- Steroid hormone biosynthesis (map00140)
- Steroid degradation (map00984)
- Metabolic pathways (map01100)
- Microbial metabolism in diverse environments (map01120)

## Modules
- C19-Steroid hormone biosynthesis, pregnenolone => testosterone => dihydrotestosterone (M00976)

The reaction described above: testosterone:NADP+ 17-oxidoreductase
KEGG reaction R01838

## Enzymes
- 3(or 17)beta-hydroxysteroid dehydrogenase (EC 1.1.1.51)
- testosterone 17beta-dehydrogenase (NADP+) (EC 1.1.1.64)

## Orthologs
- aldo-keto reductase family 1 member C3 (AKR1C3, K04119): human AKR1C8, AKR1C3
- 3(or 17)beta-hydroxysteroid dehydrogenase (K05296)
- testosterone 17beta-dehydrogenase (NADP+) (HSD17B3, K10207): human HSD17B3

## Comment
- NAD+ (see R01836)

## Cross-references
- RHEA: 14984
